MNXR103570: RE1906

Reaction: all-trans-retinal (MNXM1364167) + H(+) (MNXM1) + O2 (MNXM735438) + NADPH (MNXM738702) = 4-OH-Retinal (MNXM37693) + NADP(+) (MNXM5) + H2O (WATER)
Mass and charge balanced.
Compounds:
- all-trans-retinal (MNXM1364167; chebi:17898), C20H28O, charge 0, SMILES CC1=C(/C=C/C(C)=C/C=C/C(C)=C/C=O)C(C)(C)CCC1
- H(+) (MNXM1; mnx:PROTON), H, charge 1, SMILES [H+]
- O2 (MNXM735438; chebi:15379), O2, charge 0, SMILES O=O
- NADPH (MNXM738702; chebi:57783), C21H26N7O17P3, charge -4, SMILES NC(=O)C1=CN([C@@H]2O[C@H](COP(=O)([O-])OP(=O)([O-])OC[C@H]3O[C@@H](N4C=NC5=C4N=CN=C5N)[C@H](OP(=O)([O-])[O-])[C@@H]3O)[C@@H](O)[C@H]2O)C=CC1
- 4-OH-Retinal (MNXM37693; chebi:191486), C20H28O2, charge 0, SMILES CC1=C(/C=C/C(C)=C/C=C/C(C)=C/C=O)C(C)(C)C(O)CC1
- NADP(+) (MNXM5; chebi:58349), C21H25N7O17P3, charge -3, SMILES NC(=O)C1=CC=C[N+]([C@@H]2O[C@H](COP(=O)([O-])OP(=O)([O-])OC[C@H]3O[C@@H](N4C=NC5=C4N=CN=C5N)[C@H](OP(=O)([O-])[O-])[C@@H]3O)[C@@H](O)[C@H]2O)=C1
- H2O (WATER; mnx:WATER), H2O, charge 0, SMILES [H]O[H]

The same reaction in each source database:
- BiGG RE1906R (RE1906): H2O H2O + Nicotinamide adenine dinucleotide phosphate + 4-OH-retinal = H+ + Nicotinamide adenine dinucleotide phosphate - reduced + O2 O2 + All-trans-Retinal
- VMH HMR_6648: O2 + h + Nicotinamide adenine dinucleotide phosphate - reduced + retinal => Water + Nicotinamide adenine dinucleotide phosphate + 4-OH-retinal
- VMH RE1906R: O2 + h + Nicotinamide adenine dinucleotide phosphate - reduced + retinal => Water + Nicotinamide adenine dinucleotide phosphate + 4-OH-retinal
